MNXR201306: reaction in the MetaNetX namespace

Reaction: quercetin 4'-O-beta-D-glucoside + H2O = beta-D-glucose + quercetin
Mass and charge balanced.
Compounds:
- quercetin 4'-O-beta-D-glucoside (MNXM12838; chebi:187902), C21H19O12, charge -1, SMILES O=C1C(O)=C(C2=CC(O)=C(O[C@@H]3O[C@H](CO)[C@@H](O)[C@H](O)[C@H]3O)C=C2)OC2=C1C(O)=CC([O-])=C2
- H2O (WATER; mnx:WATER), H2O, charge 0, SMILES [H]O[H]
- beta-D-glucose (MNXM1364060; chebi:15903), C6H12O6, charge 0, SMILES OC[C@H]1O[C@@H](O)[C@H](O)[C@@H](O)[C@@H]1O
- quercetin (MNXM620; chebi:57694), C15H9O7, charge -1, SMILES O=C1C(O)=C(C2=CC(O)=C(O)C=C2)OC2=C1C(O)=CC([O-])=C2

The same reaction in each source database:
- Rhea 69647: quercetin 4'-O-beta-D-glucoside + H2O = quercetin + beta-D-glucose
